# LuxR  regulon

Organism: Vibrio fischeri ES114
Source: CollecTF

Activated targets (5):
- VF_RS06025 (VF_1161), efflux RND transporter periplasmic adaptor subunit: site AACTGTAAAATCGGACAGGT at NC_006840.2:1287500-1287519, Consensus search, GFP Promoter Fusion, Site directed mutagenesis, PMID 18083819
- VF_RS08975 (VF_1725), alpha/beta hydrolase: site ACCTGTAAAATCTATCAGTT at NC_006840.2:1945240-1945259, Consensus search, GFP Promoter Fusion, Site directed mutagenesis, PMID 18083819
- VF_RS10235 (VF_1978), AcfA family outer membrane beta-barrel protein: site TCCTGTAGTTTATTGCGGCT at NC_006840.2:2211088-2211107, Consensus search, GFP Promoter Fusion, Site directed mutagenesis, PMID 18083819
- VF_RS13940 (VF_A0090), M12 family metallopeptidase: site AAGTGTATATATTTACAGTT at NC_006841.2:99278-99297, Consensus search, GFP Promoter Fusion, Site directed mutagenesis, PMID 18083819
- VF_RS18750 (VF_A1058), LuxR family transcriptional regulator: site ACCTGTAATAAACGACAGGA at NC_006841.2:1193322-1193341, Consensus search, GFP Promoter Fusion, Site directed mutagenesis, PMID 18083819

Regulator gene: P35327, helix-turn-helix transcriptional regulator
